Organism: Bos taurus

Pathways
Phosphatidylcholine Biosynthesis PC(18:3(6Z,9Z,12Z)/22:2(13Z,16Z)) (SMP0080668); Phosphatidylcholine Biosynthesis PC(18:3(6Z,9Z,12Z)/22:4(7Z,10Z,13Z,16Z)) (SMP0080669); Phosphatidylcholine Biosynthesis PC(18:3(6Z,9Z,12Z)/22:5(4Z,7Z,10Z,13Z,16Z)) (SMP0080670); Phosphatidylcholine Biosynthesis PC(18:3(6Z,9Z,12Z)/22:5(7Z,10Z,13Z,16Z,19Z)) (SMP0080671); Phosphatidylcholine Biosynthesis PC(18:3(6Z,9Z,12Z)/22:6(4Z,7Z,10Z,13Z,16Z,19Z)) (SMP0080672); Phosphatidylcholine Biosynthesis PC(18:3(6Z,9Z,12Z)/24:0) (SMP0080673); Phosphatidylcholine Biosynthesis PC(18:3(6Z,9Z,12Z)/24:1(15Z)) (SMP0080674); Phosphatidylcholine Biosynthesis PC(18:3(9Z,12Z,15Z)/18:3(9Z,12Z,15Z)) (SMP0080675); Phosphatidylcholine Biosynthesis PC(18:3(9Z,12Z,15Z)/18:4(6Z,9Z,12Z,15Z)) (SMP0080676); Phosphatidylcholine Biosynthesis PC(18:3(9Z,12Z,15Z)/20:0) (SMP0080677); Phosphatidylcholine Biosynthesis PC(18:3(9Z,12Z,15Z)/20:1(11Z)) (SMP0080678); Phosphatidylcholine Biosynthesis PC(18:3(9Z,12Z,15Z)/20:2(11Z,14Z)) (SMP0080679); Phosphatidylcholine Biosynthesis PC(18:3(9Z,12Z,15Z)/20:3(5Z,8Z,11Z)) (SMP0080680); Phosphatidylcholine Biosynthesis PC(18:3(9Z,12Z,15Z)/20:3(8Z,11Z,14Z)) (SMP0080681); Phosphatidylcholine Biosynthesis PC(18:3(9Z,12Z,15Z)/20:4(5Z,8Z,11Z,14Z)) (SMP0080682); Phosphatidylcholine Biosynthesis PC(18:3(9Z,12Z,15Z)/20:4(8Z,11Z,14Z,17Z)) (SMP0080683); Phosphatidylcholine Biosynthesis PC(18:3(9Z,12Z,15Z)/20:5(5Z,8Z,11Z,14Z,17Z)) (SMP0080684); Phosphatidylcholine Biosynthesis PC(18:3(9Z,12Z,15Z)/22:0) (SMP0080685); Phosphatidylcholine Biosynthesis PC(18:3(9Z,12Z,15Z)/22:1(13Z)) (SMP0080686); Phosphatidylcholine Biosynthesis PC(18:3(9Z,12Z,15Z)/22:2(13Z,16Z)) (SMP0080687); Phosphatidylcholine Biosynthesis PC(18:3(9Z,12Z,15Z)/22:4(7Z,10Z,13Z,16Z)) (SMP0080688); Phosphatidylcholine Biosynthesis PC(18:3(9Z,12Z,15Z)/22:5(4Z,7Z,10Z,13Z,16Z)) (SMP0080689); Phosphatidylcholine Biosynthesis PC(18:3(9Z,12Z,15Z)/22:5(7Z,10Z,13Z,16Z,19Z)) (SMP0080690); Phosphatidylcholine Biosynthesis PC(18:3(9Z,12Z,15Z)/22:6(4Z,7Z,10Z,13Z,16Z,19Z)) (SMP0080691); Phosphatidylcholine Biosynthesis PC(18:3(9Z,12Z,15Z)/24:0) (SMP0080692); Phosphatidylcholine Biosynthesis PC(18:3(9Z,12Z,15Z)/24:1(15Z)) (SMP0080693); Phosphatidylcholine Biosynthesis PC(18:4(6Z,9Z,12Z,15Z)/18:4(6Z,9Z,12Z,15Z)) (SMP0080694); Phosphatidylcholine Biosynthesis PC(18:4(6Z,9Z,12Z,15Z)/20:0) (SMP0080695); Phosphatidylcholine Biosynthesis PC(18:4(6Z,9Z,12Z,15Z)/20:1(11Z)) (SMP0080696); Phosphatidylcholine Biosynthesis PC(18:4(6Z,9Z,12Z,15Z)/20:2(11Z,14Z)) (SMP0080697); Phosphatidylcholine Biosynthesis PC(18:4(6Z,9Z,12Z,15Z)/20:3(5Z,8Z,11Z)) (SMP0080698); Phosphatidylcholine Biosynthesis PC(18:4(6Z,9Z,12Z,15Z)/20:3(8Z,11Z,14Z)) (SMP0080699); Phosphatidylcholine Biosynthesis PC(18:4(6Z,9Z,12Z,15Z)/20:4(5Z,8Z,11Z,14Z)) (SMP0080700); Phosphatidylcholine Biosynthesis PC(18:4(6Z,9Z,12Z,15Z)/20:4(8Z,11Z,14Z,17Z)) (SMP0080701); Phosphatidylcholine Biosynthesis PC(18:4(6Z,9Z,12Z,15Z)/20:5(5Z,8Z,11Z,14Z,17Z)) (SMP0080702); Phosphatidylcholine Biosynthesis PC(18:4(6Z,9Z,12Z,15Z)/22:0) (SMP0080703); Phosphatidylcholine Biosynthesis PC(18:4(6Z,9Z,12Z,15Z)/22:1(13Z)) (SMP0080704); Phosphatidylcholine Biosynthesis PC(18:4(6Z,9Z,12Z,15Z)/22:2(13Z,16Z)) (SMP0080705); Phosphatidylcholine Biosynthesis PC(18:4(6Z,9Z,12Z,15Z)/22:4(7Z,10Z,13Z,16Z)) (SMP0080706); Phosphatidylcholine Biosynthesis PC(18:4(6Z,9Z,12Z,15Z)/22:5(4Z,7Z,10Z,13Z,16Z)) (SMP0080707); Phosphatidylcholine Biosynthesis PC(18:4(6Z,9Z,12Z,15Z)/22:5(7Z,10Z,13Z,16Z,19Z)) (SMP0080708); Phosphatidylcholine Biosynthesis PC(18:4(6Z,9Z,12Z,15Z)/22:6(4Z,7Z,10Z,13Z,16Z,19Z)) (SMP0080709); Phosphatidylcholine Biosynthesis PC(18:4(6Z,9Z,12Z,15Z)/24:0) (SMP0080710); Phosphatidylcholine Biosynthesis PC(18:4(6Z,9Z,12Z,15Z)/24:1(15Z)) (SMP0080711); Phosphatidylcholine Biosynthesis PC(20:0/20:0) (SMP0080712); Phosphatidylcholine Biosynthesis PC(20:0/20:1(11Z)) (SMP0080713); Phosphatidylcholine Biosynthesis PC(20:0/20:2(11Z,14Z)) (SMP0080714); Phosphatidylcholine Biosynthesis PC(20:0/20:3(5Z,8Z,11Z)) (SMP0080715); Phosphatidylcholine Biosynthesis PC(20:0/20:3(8Z,11Z,14Z)) (SMP0080716); Phosphatidylcholine Biosynthesis PC(20:0/20:4(5Z,8Z,11Z,14Z)) (SMP0080717); Phosphatidylcholine Biosynthesis PC(20:0/20:4(8Z,11Z,14Z,17Z)) (SMP0080718); Phosphatidylcholine Biosynthesis PC(20:0/20:5(5Z,8Z,11Z,14Z,17Z)) (SMP0080719); Phosphatidylcholine Biosynthesis PC(20:0/22:0) (SMP0080720); Phosphatidylcholine Biosynthesis PC(20:0/22:1(13Z)) (SMP0080721); Phosphatidylcholine Biosynthesis PC(20:0/22:2(13Z,16Z)) (SMP0080722); Phosphatidylcholine Biosynthesis PC(20:0/22:4(7Z,10Z,13Z,16Z)) (SMP0080723); Phosphatidylcholine Biosynthesis PC(20:0/22:5(4Z,7Z,10Z,13Z,16Z)) (SMP0080724); Phosphatidylcholine Biosynthesis PC(20:0/22:5(7Z,10Z,13Z,16Z,19Z)) (SMP0080725); Phosphatidylcholine Biosynthesis PC(20:0/22:6(4Z,7Z,10Z,13Z,16Z,19Z)) (SMP0080726); Phosphatidylcholine Biosynthesis PC(20:0/24:0) (SMP0080727); Phosphatidylcholine Biosynthesis PC(20:0/24:1(15Z)) (SMP0080728); Phosphatidylcholine Biosynthesis PC(20:1(11Z)/20:1(11Z)) (SMP0080729); Phosphatidylcholine Biosynthesis PC(20:1(11Z)/20:2(11Z,14Z)) (SMP0080730); Phosphatidylcholine Biosynthesis PC(20:1(11Z)/20:3(5Z,8Z,11Z)) (SMP0080731); Phosphatidylcholine Biosynthesis PC(20:1(11Z)/20:3(8Z,11Z,14Z)) (SMP0080732); Phosphatidylcholine Biosynthesis PC(20:1(11Z)/20:4(5Z,8Z,11Z,14Z)) (SMP0080733); Phosphatidylcholine Biosynthesis PC(20:1(11Z)/20:4(8Z,11Z,14Z,17Z)) (SMP0080734); Phosphatidylcholine Biosynthesis PC(20:1(11Z)/20:5(5Z,8Z,11Z,14Z,17Z)) (SMP0080735); Phosphatidylcholine Biosynthesis PC(20:1(11Z)/22:0) (SMP0080736); Phosphatidylcholine Biosynthesis PC(20:1(11Z)/22:1(13Z)) (SMP0080737); Phosphatidylcholine Biosynthesis PC(20:1(11Z)/22:2(13Z,16Z)) (SMP0080738); Phosphatidylcholine Biosynthesis PC(20:1(11Z)/22:4(7Z,10Z,13Z,16Z)) (SMP0080739); Phosphatidylcholine Biosynthesis PC(20:1(11Z)/22:5(4Z,7Z,10Z,13Z,16Z)) (SMP0080740); Phosphatidylcholine Biosynthesis PC(20:1(11Z)/22:5(7Z,10Z,13Z,16Z,19Z)) (SMP0080741); Phosphatidylcholine Biosynthesis PC(20:1(11Z)/22:6(4Z,7Z,10Z,13Z,16Z,19Z)) (SMP0080742); Phosphatidylcholine Biosynthesis PC(20:1(11Z)/24:0) (SMP0080743); Phosphatidylcholine Biosynthesis PC(20:1(11Z)/24:1(15Z)) (SMP0080744); Phosphatidylcholine Biosynthesis PC(20:2(11Z,14Z)/20:2(11Z,14Z)) (SMP0080745); Phosphatidylcholine Biosynthesis PC(20:2(11Z,14Z)/20:3(5Z,8Z,11Z)) (SMP0080746); Phosphatidylcholine Biosynthesis PC(20:2(11Z,14Z)/20:3(8Z,11Z,14Z)) (SMP0080747); Phosphatidylcholine Biosynthesis PC(20:2(11Z,14Z)/20:4(5Z,8Z,11Z,14Z)) (SMP0080748); Phosphatidylcholine Biosynthesis PC(20:2(11Z,14Z)/20:4(8Z,11Z,14Z,17Z)) (SMP0080749); Phosphatidylcholine Biosynthesis PC(20:2(11Z,14Z)/20:5(5Z,8Z,11Z,14Z,17Z)) (SMP0080750); Phosphatidylcholine Biosynthesis PC(20:2(11Z,14Z)/22:0) (SMP0080751); Phosphatidylcholine Biosynthesis PC(20:2(11Z,14Z)/22:1(13Z)) (SMP0080752); Phosphatidylcholine Biosynthesis PC(20:2(11Z,14Z)/22:2(13Z,16Z)) (SMP0080753); Phosphatidylcholine Biosynthesis PC(20:2(11Z,14Z)/22:4(7Z,10Z,13Z,16Z)) (SMP0080754); Phosphatidylcholine Biosynthesis PC(20:2(11Z,14Z)/22:5(4Z,7Z,10Z,13Z,16Z)) (SMP0080755); Phosphatidylcholine Biosynthesis PC(20:2(11Z,14Z)/22:5(7Z,10Z,13Z,16Z,19Z)) (SMP0080756); Phosphatidylcholine Biosynthesis PC(20:2(11Z,14Z)/22:6(4Z,7Z,10Z,13Z,16Z,19Z)) (SMP0080757); Phosphatidylcholine Biosynthesis PC(20:2(11Z,14Z)/24:0) (SMP0080758); Phosphatidylcholine Biosynthesis PC(20:2(11Z,14Z)/24:1(15Z)) (SMP0080759); Phosphatidylcholine Biosynthesis PC(20:3(5Z,8Z,11Z)/20:3(5Z,8Z,11Z)) (SMP0080760); Phosphatidylcholine Biosynthesis PC(20:3(5Z,8Z,11Z)/20:3(8Z,11Z,14Z)) (SMP0080761); Phosphatidylcholine Biosynthesis PC(20:3(5Z,8Z,11Z)/20:4(5Z,8Z,11Z,14Z)) (SMP0080762); Phosphatidylcholine Biosynthesis PC(20:3(5Z,8Z,11Z)/20:4(8Z,11Z,14Z,17Z)) (SMP0080763); Phosphatidylcholine Biosynthesis PC(20:3(5Z,8Z,11Z)/20:5(5Z,8Z,11Z,14Z,17Z)) (SMP0080764); Phosphatidylcholine Biosynthesis PC(20:3(5Z,8Z,11Z)/22:0) (SMP0080765); Phosphatidylcholine Biosynthesis PC(20:3(5Z,8Z,11Z)/22:1(13Z)) (SMP0080766); Phosphatidylcholine Biosynthesis PC(20:3(5Z,8Z,11Z)/22:2(13Z,16Z)) (SMP0080767); Phosphatidylcholine Biosynthesis PC(20:3(5Z,8Z,11Z)/22:4(7Z,10Z,13Z,16Z)) (SMP0080768); Phosphatidylcholine Biosynthesis PC(20:3(5Z,8Z,11Z)/22:5(4Z,7Z,10Z,13Z,16Z)) (SMP0080769); Phosphatidylcholine Biosynthesis PC(20:3(5Z,8Z,11Z)/22:5(7Z,10Z,13Z,16Z,19Z)) (SMP0080770); Phosphatidylcholine Biosynthesis PC(20:3(5Z,8Z,11Z)/22:6(4Z,7Z,10Z,13Z,16Z,19Z)) (SMP0080771); Phosphatidylcholine Biosynthesis PC(20:3(5Z,8Z,11Z)/24:0) (SMP0080772); Phosphatidylcholine Biosynthesis PC(20:3(5Z,8Z,11Z)/24:1(15Z)) (SMP0080773); Phosphatidylcholine Biosynthesis PC(20:3(8Z,11Z,14Z)/20:3(8Z,11Z,14Z)) (SMP0080774); Phosphatidylcholine Biosynthesis PC(20:3(8Z,11Z,14Z)/20:4(5Z,8Z,11Z,14Z)) (SMP0080775); Phosphatidylcholine Biosynthesis PC(20:3(8Z,11Z,14Z)/20:4(8Z,11Z,14Z,17Z)) (SMP0080776); Phosphatidylcholine Biosynthesis PC(20:3(8Z,11Z,14Z)/20:5(5Z,8Z,11Z,14Z,17Z)) (SMP0080777); Phosphatidylcholine Biosynthesis PC(20:3(8Z,11Z,14Z)/22:0) (SMP0080778); Phosphatidylcholine Biosynthesis PC(20:3(8Z,11Z,14Z)/22:1(13Z)) (SMP0080779); Phosphatidylcholine Biosynthesis PC(20:3(8Z,11Z,14Z)/22:2(13Z,16Z)) (SMP0080780); Phosphatidylcholine Biosynthesis PC(20:3(8Z,11Z,14Z)/22:4(7Z,10Z,13Z,16Z)) (SMP0080781); Phosphatidylcholine Biosynthesis PC(20:3(8Z,11Z,14Z)/22:5(4Z,7Z,10Z,13Z,16Z)) (SMP0080782); Phosphatidylcholine Biosynthesis PC(20:3(8Z,11Z,14Z)/22:5(7Z,10Z,13Z,16Z,19Z)) (SMP0080783); Phosphatidylcholine Biosynthesis PC(20:3(8Z,11Z,14Z)/22:6(4Z,7Z,10Z,13Z,16Z,19Z)) (SMP0080784); Phosphatidylcholine Biosynthesis PC(20:3(8Z,11Z,14Z)/24:0) (SMP0080785); Phosphatidylcholine Biosynthesis PC(20:3(8Z,11Z,14Z)/24:1(15Z)) (SMP0080786); Phosphatidylcholine Biosynthesis PC(20:4(5Z,8Z,11Z,14Z)/20:4(5Z,8Z,11Z,14Z)) (SMP0080787); Phosphatidylcholine Biosynthesis PC(20:4(5Z,8Z,11Z,14Z)/20:4(8Z,11Z,14Z,17Z)) (SMP0080788); Phosphatidylcholine Biosynthesis PC(20:4(5Z,8Z,11Z,14Z)/20:5(5Z,8Z,11Z,14Z,17Z)) (SMP0080789); Phosphatidylcholine Biosynthesis PC(20:4(5Z,8Z,11Z,14Z)/22:0) (SMP0080790); Phosphatidylcholine Biosynthesis PC(20:4(5Z,8Z,11Z,14Z)/22:1(13Z)) (SMP0080791); Phosphatidylcholine Biosynthesis PC(20:4(5Z,8Z,11Z,14Z)/22:2(13Z,16Z)) (SMP0080792); Phosphatidylcholine Biosynthesis PC(20:4(5Z,8Z,11Z,14Z)/22:4(7Z,10Z,13Z,16Z)) (SMP0080793); Phosphatidylcholine Biosynthesis PC(20:4(5Z,8Z,11Z,14Z)/22:5(4Z,7Z,10Z,13Z,16Z)) (SMP0080794); Phosphatidylcholine Biosynthesis PC(20:4(5Z,8Z,11Z,14Z)/22:5(7Z,10Z,13Z,16Z,19Z)) (SMP0080795); Phosphatidylcholine Biosynthesis PC(20:4(5Z,8Z,11Z,14Z)/22:6(4Z,7Z,10Z,13Z,16Z,19Z)) (SMP0080796); Phosphatidylcholine Biosynthesis PC(20:4(5Z,8Z,11Z,14Z)/24:0) (SMP0080797); Phosphatidylcholine Biosynthesis PC(20:4(5Z,8Z,11Z,14Z)/24:1(15Z)) (SMP0080798); Phosphatidylcholine Biosynthesis PC(20:4(8Z,11Z,14Z,17Z)/20:4(8Z,11Z,14Z,17Z)) (SMP0080799); Phosphatidylcholine Biosynthesis PC(20:4(8Z,11Z,14Z,17Z)/20:5(5Z,8Z,11Z,14Z,17Z)) (SMP0080800); Phosphatidylcholine Biosynthesis PC(20:4(8Z,11Z,14Z,17Z)/22:0) (SMP0080801); Phosphatidylcholine Biosynthesis PC(20:4(8Z,11Z,14Z,17Z)/22:1(13Z)) (SMP0080802); Phosphatidylcholine Biosynthesis PC(20:4(8Z,11Z,14Z,17Z)/22:2(13Z,16Z)) (SMP0080803); Phosphatidylcholine Biosynthesis PC(20:4(8Z,11Z,14Z,17Z)/22:4(7Z,10Z,13Z,16Z)) (SMP0080804); Phosphatidylcholine Biosynthesis PC(20:4(8Z,11Z,14Z,17Z)/22:5(4Z,7Z,10Z,13Z,16Z)) (SMP0080805); Phosphatidylcholine Biosynthesis PC(20:4(8Z,11Z,14Z,17Z)/22:5(7Z,10Z,13Z,16Z,19Z)) (SMP0080806); Phosphatidylcholine Biosynthesis PC(20:4(8Z,11Z,14Z,17Z)/22:6(4Z,7Z,10Z,13Z,16Z,19Z)) (SMP0080807); Phosphatidylcholine Biosynthesis PC(20:4(8Z,11Z,14Z,17Z)/24:0) (SMP0080808); Phosphatidylcholine Biosynthesis PC(20:4(8Z,11Z,14Z,17Z)/24:1(15Z)) (SMP0080809); Phosphatidylcholine Biosynthesis PC(20:5(5Z,8Z,11Z,14Z,17Z)/20:5(5Z,8Z,11Z,14Z,17Z)) (SMP0080810); Phosphatidylcholine Biosynthesis PC(20:5(5Z,8Z,11Z,14Z,17Z)/22:0) (SMP0080811); Phosphatidylcholine Biosynthesis PC(20:5(5Z,8Z,11Z,14Z,17Z)/22:1(13Z)) (SMP0080812); Phosphatidylcholine Biosynthesis PC(20:5(5Z,8Z,11Z,14Z,17Z)/22:2(13Z,16Z)) (SMP0080813); Phosphatidylcholine Biosynthesis PC(20:5(5Z,8Z,11Z,14Z,17Z)/22:4(7Z,10Z,13Z,16Z)) (SMP0080814); Phosphatidylcholine Biosynthesis PC(20:5(5Z,8Z,11Z,14Z,17Z)/22:5(4Z,7Z,10Z,13Z,16Z)) (SMP0080815); Phosphatidylcholine Biosynthesis PC(20:5(5Z,8Z,11Z,14Z,17Z)/22:5(7Z,10Z,13Z,16Z,19Z)) (SMP0080816); Phosphatidylcholine Biosynthesis PC(20:5(5Z,8Z,11Z,14Z,17Z)/22:6(4Z,7Z,10Z,13Z,16Z,19Z)) (SMP0080817); Phosphatidylcholine Biosynthesis PC(20:5(5Z,8Z,11Z,14Z,17Z)/24:0) (SMP0080818); Phosphatidylcholine Biosynthesis PC(20:5(5Z,8Z,11Z,14Z,17Z)/24:1(15Z)) (SMP0080819); Phosphatidylcholine Biosynthesis PC(22:0/22:0) (SMP0080820); Phosphatidylcholine Biosynthesis PC(22:0/22:1(13Z)) (SMP0080821); Phosphatidylcholine Biosynthesis PC(22:0/22:2(13Z,16Z)) (SMP0080822); Phosphatidylcholine Biosynthesis PC(22:0/22:4(7Z,10Z,13Z,16Z)) (SMP0080823); Phosphatidylcholine Biosynthesis PC(22:0/22:5(4Z,7Z,10Z,13Z,16Z)) (SMP0080824); Phosphatidylcholine Biosynthesis PC(22:0/22:5(7Z,10Z,13Z,16Z,19Z)) (SMP0080825); Phosphatidylcholine Biosynthesis PC(22:0/22:6(4Z,7Z,10Z,13Z,16Z,19Z)) (SMP0080826); Phosphatidylcholine Biosynthesis PC(22:0/24:0) (SMP0080827); Phosphatidylcholine Biosynthesis PC(22:0/24:1(15Z)) (SMP0080828); Phosphatidylcholine Biosynthesis PC(22:1(13Z)/22:1(13Z)) (SMP0080829); Phosphatidylcholine Biosynthesis PC(22:1(13Z)/22:2(13Z,16Z)) (SMP0080830); Phosphatidylcholine Biosynthesis PC(22:1(13Z)/22:4(7Z,10Z,13Z,16Z)) (SMP0080831); Phosphatidylcholine Biosynthesis PC(22:1(13Z)/22:5(4Z,7Z,10Z,13Z,16Z)) (SMP0080832); Phosphatidylcholine Biosynthesis PC(22:1(13Z)/22:5(7Z,10Z,13Z,16Z,19Z)) (SMP0080833); Phosphatidylcholine Biosynthesis PC(22:1(13Z)/22:6(4Z,7Z,10Z,13Z,16Z,19Z)) (SMP0080834); Phosphatidylcholine Biosynthesis PC(22:1(13Z)/24:0) (SMP0080835); Phosphatidylcholine Biosynthesis PC(22:1(13Z)/24:1(15Z)) (SMP0080836); Phosphatidylcholine Biosynthesis PC(22:2(13Z,16Z)/22:2(13Z,16Z)) (SMP0080837); Phosphatidylcholine Biosynthesis PC(22:2(13Z,16Z)/22:4(7Z,10Z,13Z,16Z)) (SMP0080838); Phosphatidylcholine Biosynthesis PC(22:2(13Z,16Z)/22:5(4Z,7Z,10Z,13Z,16Z)) (SMP0080839); Phosphatidylcholine Biosynthesis PC(22:2(13Z,16Z)/22:5(7Z,10Z,13Z,16Z,19Z)) (SMP0080840); Phosphatidylcholine Biosynthesis PC(22:2(13Z,16Z)/22:6(4Z,7Z,10Z,13Z,16Z,19Z)) (SMP0080841); Phosphatidylcholine Biosynthesis PC(22:2(13Z,16Z)/24:0) (SMP0080842); Phosphatidylcholine Biosynthesis PC(22:2(13Z,16Z)/24:1(15Z)) (SMP0080843); Phosphatidylcholine Biosynthesis PC(22:4(7Z,10Z,13Z,16Z)/22:4(7Z,10Z,13Z,16Z)) (SMP0080844); Phosphatidylcholine Biosynthesis PC(22:4(7Z,10Z,13Z,16Z)/22:5(4Z,7Z,10Z,13Z,16Z)) (SMP0080845); Phosphatidylcholine Biosynthesis PC(22:4(7Z,10Z,13Z,16Z)/22:5(7Z,10Z,13Z,16Z,19Z)) (SMP0080846); Phosphatidylcholine Biosynthesis PC(22:4(7Z,10Z,13Z,16Z)/22:6(4Z,7Z,10Z,13Z,16Z,19Z)) (SMP0080847); Phosphatidylcholine Biosynthesis PC(22:4(7Z,10Z,13Z,16Z)/24:0) (SMP0080848); Phosphatidylcholine Biosynthesis PC(22:4(7Z,10Z,13Z,16Z)/24:1(15Z)) (SMP0080849); Phosphatidylcholine Biosynthesis PC(22:5(4Z,7Z,10Z,13Z,16Z)/22:5(4Z,7Z,10Z,13Z,16Z)) (SMP0080850); Phosphatidylcholine Biosynthesis PC(22:5(4Z,7Z,10Z,13Z,16Z)/22:5(7Z,10Z,13Z,16Z,19Z)) (SMP0080851); Phosphatidylcholine Biosynthesis PC(22:5(4Z,7Z,10Z,13Z,16Z)/22:6(4Z,7Z,10Z,13Z,16Z,19Z)) (SMP0080853); Phosphatidylcholine Biosynthesis PC(22:5(4Z,7Z,10Z,13Z,16Z)/24:0) (SMP0080854); Phosphatidylcholine Biosynthesis PC(22:5(4Z,7Z,10Z,13Z,16Z)/24:1(15Z)) (SMP0080855); Phosphatidylcholine Biosynthesis PC(22:5(7Z,10Z,13Z,16Z,19Z)/22:5(7Z,10Z,13Z,16Z,19Z)) (SMP0080856); Phosphatidylcholine Biosynthesis PC(22:5(7Z,10Z,13Z,16Z,19Z)/22:6(4Z,7Z,10Z,13Z,16Z,19Z)) (SMP0080857); Phosphatidylcholine Biosynthesis PC(22:5(7Z,10Z,13Z,16Z,19Z)/24:0) (SMP0080858); Phosphatidylcholine Biosynthesis PC(22:5(7Z,10Z,13Z,16Z,19Z)/24:1(15Z)) (SMP0080859); Phosphatidylcholine Biosynthesis PC(22:6(4Z,7Z,10Z,13Z,16Z,19Z)/22:6(4Z,7Z,10Z,13Z,16Z,19Z)) (SMP0080860); Phosphatidylcholine Biosynthesis PC(22:6(4Z,7Z,10Z,13Z,16Z,19Z)/24:0) (SMP0080862); Phosphatidylcholine Biosynthesis PC(22:6(4Z,7Z,10Z,13Z,16Z,19Z)/24:1(15Z)) (SMP0080863); Phosphatidylcholine Biosynthesis PC(24:0/24:0) (SMP0080864); Phosphatidylcholine Biosynthesis PC(24:0/24:1(15Z)) (SMP0080865); Phosphatidylcholine Biosynthesis PC(24:1(15Z)/24:1(15Z)) (SMP0080866); Phospholipid Biosynthesis (SMP0087228); Phospholipid metabolism

Associated metabolites
S-Adenosylhomocysteine; S-Adenosylmethionine

Protein: Phosphatidylethanolamine N-methyltransferase (gene PEMT, UniProt Q7YRH6, BMDBP00420) (part 3 of 3)